Candidate Homo sapiens genes, from OCR of the figure and alias matching: MFAP1, GNA12

Caption: Schematic overview of metabolism in Synechocystis surrounding fumarate. During day-time fumarate is produced as part of the purine and urea metabolism. Removing the FumC blocks the reutilization of fumarate, causing it to accumulate and eventually leak out. At night-time Synechocystis uses the pentose phosphate pathway (PPP) to generate energy-carriers from glycogen. Removal of the zwf gene, disables the OPPP and forces the utilization of the disrupted TCA cycle.
Paper: Exploiting Day- and Night-Time Metabolism of Synechocystis sp. PCC 6803 for Fitness-Coupled Fumarate Production around the Clock. Wei Du, et al. ACS Synth Biol. 2019 Oct 18;8(10):2263-2269. PMC6804261, F1
Pathway figure: Schematic overview of metabolism in Synechocystis surrounding fumarate
